AMP biosynthesis via salvage pathway in Saccharopolyspora erythraea (strain ATCC 11635 / DSM 40517 / JCM 4748 / NBRC 13426 / NCIMB 8594 / NRRL 2338)

Class: Purine metabolism

Sub-pathway: AMP from adenine
Step 1 of 1: Adenine phosphoribosyltransferase, gene apt (SACE_2027), UniProt A4FBB2, EC 2.4.2.7
  AMP + diphosphate = 5-phospho-alpha-D-ribose 1-diphosphate + adenine [RHEA:16609]
  Location: Cytoplasm
  Evidence for the pathway: by sequence model
